Pathway: N-acetylneuraminate degradation
Organism: Escherichia coli (strain K12)

Class: Amino-sugar metabolism

Sub-pathway: D-fructose 6-phosphate from N-acetylneuraminate
Step 1 of 5: N-acetylneuraminate lyase, gene nanA (b3225), UniProt P0A6L4, EC 4.1.3.3
  aceneuramate = aldehydo-N-acetyl-D-mannosamine + pyruvate [RHEA:23296] PMID:12711733, PMID:1646603, PMID:24521460, PMID:33895133
  Regulation: Inhibited by reduction with NaBH(4), and by Cu(2+) ions, p-chloromercuribenzoate and N-bromosuccinimide (PubMed:1646603). Inhibited by beta-hydroxypyruvate (PubMed:12711733, PubMed:9047371). Co(2+), Mn(2+) and Ni(2+) stimulate activity, perhaps by enhancing the opening of the substrate Neu5Ac (PubMed:33895133).
  Location: Cytoplasm
  Evidence for the pathway: curator inference
Step 2 of 5: N-acetylmannosamine kinase, gene nanK (b3222), UniProt P45425, EC 2.7.1.60
  aldehydo-N-acetyl-D-mannosamine + ATP => aldehydo-N-acetyl-D-mannosamine 6-phosphate + ADP + H(+) [RHEA:25253] PMID:15157072, PMID:17979299
  Function: Catalyzes the phosphorylation of N-acetylmannosamine (ManNAc) to ManNAc-6-P. Also has low level glucokinase activity in vitro.
Step 3 of 5: N-acetylmannosamine-6-phosphate 2-epimerase, gene nanE (b3223), UniProt P0A761, EC 5.1.3.9
  an N-acyl-D-mannosamine 6-phosphate => an N-acyl-D-glucosamine 6-phosphate [RHEA:23932]
  aldehydo-N-acetyl-D-mannosamine 6-phosphate => N-acetyl-D-glucosamine 6-phosphate [RHEA:25257]
  Evidence for the pathway: curator inference (PMID:23848303)
Step 4 of 5: N-acetylglucosamine-6-phosphate deacetylase, gene nagA (b0677), UniProt P0AF18, EC 3.5.1.25
  N-acetyl-D-glucosamine 6-phosphate + H2O = D-glucosamine 6-phosphate + acetate [RHEA:22936] PMID:16630633, PMID:17567047, PMID:17567048, PMID:4861885, PMID:9143339
  Cofactors: Zn(2+), Co(2+), Mn(2+), Cd(2+), Fe(2+), Ni(2+)
  Regulation: Inhibited by high substrate concentration and by products glucosamine 6-phosphate and acetate. Completely inactivated by the treatment with 5,5'-dithio-bis(2-nitrobenzoate) or 2,2'-dithio-pyridine (2-DPDS). Inhibited by 1,10-phenanthroline and EDTA.
  Evidence for the pathway: curator inference (PMID:2190615)
Step 5 of 5: Glucosamine-6-phosphate deaminase, gene nagB (b0678), UniProt P0A759, EC 3.5.99.6
  alpha-D-glucosamine 6-phosphate + H2O = beta-D-fructose 6-phosphate + NH4(+) [RHEA:12172] PMID:1734962, PMID:2821923
  Regulation: Allosterically activated by N-acetylglucosamine 6-phosphate (GlcNAc6P). Competitively inhibited by 2-amino-2-deoxy-D-glucitol-6-phosphate (GlcN-ol-6P).
  Function: Catalyzes the reversible isomerization-deamination of glucosamine 6-phosphate (GlcN6P) to form fructose 6-phosphate (Fru6P) and ammonium ion.
